O-antigen building blocks biosynthesis (E. coli) (MetaCyc pathway)

13 reactions in ModelSEED biochemistry, ordered through shared intermediates.

1. UDP-galactose <=> UDP-D-galacto-1,4-furanose
  UDP-D-galactopyranose furanomutase, rxn00358; EC 5.4.99.9; dG'0 2.8 +/- 0.5 kcal/mol (eQuilibrator)
2. UDP-D-galactopyranose <=> UDP-D-galacto-1,4-furanose
  unnamed reaction, rxn40946; EC 5.4.99.9; dG'0 2.2 +/- 0.2 kcal/mol (eQuilibrator)
3. D-Glucosamine1-phosphate <=> D-Glucosamine phosphate
  D-Glucosamine 1-phosphate 1,6-phosphomutase, rxn01485; EC 5.4.2.10; dG'0 -0.8 +/- 0.1 kcal/mol (openTECR)
4. L-Glutamine + beta-D-Fructose 6-phosphate <=> L-Glutamate + D-Glucosamine phosphate
  L-glutamine:D-fructose-6-phosphate isomerase (deaminating), rxn15064; EC 2.6.1.16; dG'0 -6.0 +/- 0.7 kcal/mol (eQuilibrator)
5. H+ + Glucose-1-phosphate + TTP <=> PPi + dTDPglucose
  dTTP:alpha-D-glucose-1-phosphate thymidylyltransferase, rxn01675; EC 2.7.7.24; dG'0 0.2 +/- 0.0 kcal/mol (openTECR)
6. dTDPglucose => H2O + dTDP-4-oxo-6-deoxy-D-glucose
  dTDPglucose 4,6-hydro-lyase, rxn01997; EC 4.2.1.46; dG'0 -9.4 +/- 0.8 kcal/mol (eQuilibrator)
7. beta-D-Glucose 6-phosphate <=> D-fructose-6-phosphate
  beta-D-Glucose 6-phosphate ketol-isomerase, rxn02380; EC 5.3.1.9; dG'0 0.7 +/- 0.3 kcal/mol (openTECR)
8. Acetyl-CoA + D-Glucosamine1-phosphate <=> CoA + H+ + N-Acetyl-D-glucosamine1-phosphate
  Acetyl-CoA:D-glucosamine-1-phosphate N-acetyltransferase, rxn03638; EC 2.3.1.157
9. UTP + H+ + N-Acetyl-D-glucosamine1-phosphate <=> PPi + UDP-N-acetylglucosamine
  UTP:N-acetyl-alpha-D-glucosamine-1-phosphate uridylyltransferase, rxn00293; EC 2.7.7.23; dG'0 0.4 +/- 0.0 kcal/mol (openTECR)
10. UTP + H+ + N-Acetyl-alpha-D-glucosamine 1-phosphate <=> PPi + UDP-N-acetylglucosamine
  N-acetylglucosamine-1-phosphate uridyltransferase, rxn28025; EC 2.7.7.23; dG'0 0.4 +/- 0.0 kcal/mol (openTECR)
11. beta-D-Glucose 6-phosphate <=> beta-D-Fructose 6-phosphate
  glucose-6-phosphate isomerase, rxn20522; EC 5.3.1.9; dG'0 0.7 +/- 0.3 kcal/mol (openTECR)
12. D-glucose-6-phosphate <=> beta-D-Fructose 6-phosphate
  Glucose 6 Phosphate Isomerase, rxn33838; EC 5.3.1.9; dG'0 0.7 +/- 0.3 kcal/mol (openTECR)
13. Acetyl-CoA + D-Glucosamine1-phosphate <=> CoA + H+ + N-Acetyl-alpha-D-glucosamine 1-phosphate
  Acetyl-CoA:D-glucosamine-1-phosphate N-acetyltransferase, rxn33581; EC 2.3.1.157

Classes: Cell Wall Biosynthesis; Sugar Nucleotide Biosynthesis; Sugar Biosynthesis; Cell Structure Biosynthesis; Metabolic Clusters; Carbohydrate Biosynthesis

Contained in: superpathway of mycolyl-arabinogalactan-peptidoglycan complex biosynthesis

Contains: D-sorbitol biosynthesis I; dTDP-L-rhamnose biosynthesis; UDP-N-acetyl-D-glucosamine biosynthesis I